HISTIDINE METABOLISM in Cricetulus griseus
Subsystem of iCHOv1, a genome-scale metabolic model of Cricetulus griseus. It holds 15 reactions and 28 genes.

1. Histidase r (HISDr), EC 4.3.1.3
   L-Histidine => Ammonium + Urocanate  (cytosol)
   Genes: Hal
   Rhea 21234, 21235; KEGG R01168; MetaNetX MNXR100639

2. RE3631 (RE3631C)
   Reduced glutathione + Urocanate <=> S-[2-carboxy-1-(1H-imidazol-4-yl)ethyl]glutathione  (cytosol)
   MetaNetX MNXR103989

3. Urocanase (URCN), EC 4.2.1.49
   H2O + Urocanate => 4-Imidazolone-5-propanoate  (cytosol)
   Genes: Uroc1
   Rhea 13103, 13101; KEGG R02914; MetaNetX MNXR105150

4. Imidazolonepropionase (IZPN), EC 3.5.2.7
   4-Imidazolone-5-propanoate + H2O => N-Formimidoyl-L-glutamate + H+  (cytosol)
   Genes: Amdhd1
   Rhea 23661, 23663; KEGG R02288; MetaNetX MNXR100896

5. Formimidoyltransferase cyclodeaminase (GluForTx), EC 4.3.1.4, 2.1.2.5
   N-Formimidoyl-L-glutamate + H+ + 5,6,7,8-Tetrahydrofolate => 5-Formiminotetrahydrofolate + L-Glutamate  (cytosol)
   Genes: Ftcd
   Rhea 15097, 15100; KEGG R02287; MetaNetX MNXR100281

6. Histidine decarboxylase (HISDC), EC 4.1.1.22, 4.1.1.28
   H+ + L-Histidine => CO2 + Histamine extracellular  (cytosol)
   Genes: Ddc or Hdc
   Rhea 20843, 20841; KEGG R01167; MetaNetX MNXR100581

7. HISTASE, EC 1.4.3.22, 1.4.3.6
   H2O + Histamine extracellular + O2 => Hydrogen peroxide + Imidazole-4-acetaldehyde + Ammonium  (cytosol)
   Genes: LOC100771382 or Aoc2
   Rhea 25627, 25628; KEGG R02150; MetaNetX MNXR95850

8. Imidazole acetaldeyde dehydrogenase (IMACTD), EC 1.2.1.3
   H2O + Imidazole-4-acetaldehyde + NAD+ => 2 H+ + Imidazole-4-acetate + NADH  (cytosol)
   Genes: LOC100761706 or LOC100768654 or LOC100757658 or LOC100768367 or Aldh7a1 or Aldh1a2 or Aldh9a1
   Rhea 31059, 31060; KEGG R04065; MetaNetX MNXR95745

9. S-Adenosyl-L-methionine:histamine N-tele-methyltransferase (SAMHISTA), EC 2.1.1.8
   S-Adenosyl-L-methionine + Histamine extracellular => S-Adenosyl-L-homocysteine + H+ + N-Methylhistamine  (cytosol)
   Genes: LOC100759779 or LOC100761300
   Rhea 19302, 19301; KEGG R02155; MetaNetX MNXR104271

10. N-Methylhistamine:oxygen oxidoreductase (deaminating) (MHISOR)
   H2O + N-Methylhistamine + O2 => 3-Methylimidazole acetaldehyde + Hydrogen peroxide + Ammonium  (cytosol)
   Genes: LOC100771382 or Aoc3 or Aoc2 or LOC100763954
   MetaNetX MNXR101554

11. 3-Methylimidazole acetaldehyde:NAD+ oxidoreductase (MACOXO)
   3-Methylimidazole acetaldehyde + H2O + NAD+ => 3-Methylimidazoleacetic acid + 2 H+ + NADH  (cytosol)
   Genes: LOC100757371 or LOC100755596 or Maob or LOC100756470 or Aldh1a3 or Aldh3b2
   MetaNetX MNXR101326

12. Imidazole acetaldeyde dehydrogenase (mito) (IMACTD_m), EC 1.2.1.3
   H2O + Imidazole-4-acetaldehyde + NAD+ => 2 H+ + Imidazole-4-acetate + NADH  (mitochondria)
   Genes: Aldh1b1 or Aldh4a1 or Aldh2
   Rhea 31059, 31060; KEGG R04065; MetaNetX MNXR95745

13. RE2081 (RE2081C)
   Acetyl-CoA + L-Carnosine <=> Acetylcarnosine + CoA + H+  (cytosol)
   MetaNetX MNXR103608

14. RE3629 (RE3629C)
   S-[2-carboxy-1-(1 H-imidazol-4-yl)ethyl]-L-cysteine + Acetyl-CoA <=> N-acetyl-S-[2-carboxy-1-(1 H-imidazol-4-yl)ethyl]-L-cysteine + CoA + H+  (cytosol)
   MetaNetX MNXR103988

15. RE3633 (RE3633C)
   S-[2-carboxy-1-(1 H-imidazol-4-yl)ethyl]-L-cysteine + H2O <=> S-[2-carboxy-1-(1H-imidazol-4-yl)ethyl]-3-thiolactate + Ammonium  (cytosol)
   MetaNetX MNXR103990